2-Naphthol (cpd08523) in ModelSEED biochemistry

formula C10H8O, charge 0, mass 144.0; SMILES Oc1ccc2ccccc2c1; InChIKey JWAZRIHNYRIHIV-UHFFFAOYSA-N

Synonyms: 2-Naftol; 2-hydroxynaphthalene; 2-naftolo; 2-naphthalenol; 2-naphtol; Antioxygene BN; Azogen Developer A; C.I. Azoic Coupling Component 1

KEGG C11713; MetaCyc CPD-8131; ChEBI 10432

Formed in:
- (1R,2S)-Naphthalene epoxide => 2-Naphthol (rxn04818)
- (1S,2R)-Naphthalene epoxide => 2-Naphthol (rxn04819)
- NADH + O2 + H+ + Naphthalene => H2O + NAD + 2-Naphthol (rxn59682)
Consumed in:
- NADPH + O2 + H+ + 2-Naphthol => H2O + NADP + 1,2-Naphthalenediol (rxn04827)
- 2-Naphthol + UDP-GLUCOSE => UDP + H+ + 2-naphthol glucoside (rxn23111, EC 2.4.1.35)
- UDP-glucose + 2-Naphthol => UDP + H+ + 2-naphthol glucoside (rxn37168, EC 2.4.1.35)
- 3-phosphoadenylylsulfate + 2-Naphthol <=> Adenosine 3-5-bisphosphate + H+ + 2-naphthyl sulfate (rxn56115)